Category: TSG;oncogene
Organism: Homo sapiens
Source: CancerGeneCensus, role

Members (40):
- APOBEC3B, ATP1A1, BCL9L, BCORL1, BMPR1A, BTK, CDKN1A, CUX1, DAXX, DDB2, EPAS1, ERBB4, EZH2, FES, FOXL2, GATA1, GATA3, GPC3, IRS4, JAK1, KDM6A, KLF4, KMT2D, LEF1, MAP2K4, MAP3K1, MAP3K13, NFE2L2, NKX2-1, NOTCH2, PABPC1, POLQ, PTK6, QKI, RAD21, RECQL4, RHOA, TBX3, TERT, TP63